1-O-alkylglycero-3-phosphocholine
=================================

SwissLipids class SLM:000001148.
Abbreviation: LPC(O-)
Synonyms: Lysophosphatidylcholine (O-)
Parent class: Monoalkylglycero-3-phosphocholine
Formula: C8H19NO6PR
SMILES: C[N+](C)(C)CCOP([O-])(=O)OCC(O)CO[*]
ChEBI: CHEBI:78193
Subclasses: 1-O-alkyl-sn-glycero-3-phosphocholine
Lipid structures in the class: 16